Reaction: CMP-N-acetylneuraminate + Paragloboside <=> CMP + Sialyl-6-paragloboside
KEGG reaction R06215

Equation:
CMP-N-acetylneuraminate + Paragloboside <=> CMP + Sialyl-6-paragloboside

Pathways:
Glycosphingolipid biosynthesis - lacto and neolacto series (map00601)

Enzymes:
(EC 2.4.3.-)
